Target: AGTPBP1
Organism: Homo sapiens
Identifier: Q9UPW5
Protein name: Cytosolic carboxypeptidase 1

Regulation collected from pathway and interaction resources:
1. AR (Androgen receptor) regulates transcription of AGTPBP1 [HTRIdb; PMID 20610535]
2. Binding partners, no direction known: CBY1 [HPRD, SPIKE; PMID 16713569]; CYCS [HPRD, SPIKE; PMID 16713569]; ENO1 [HPRD, SPIKE; PMID 16713569]; NYNRIN [HPRD, SPIKE; PMID 16713569]; PPFIA1 [HPRD, SPIKE; PMID 16713569]; PPFIA4 [HPRD, SPIKE; PMID 16713569]

Intercellular roles and location: intracellular